Relations of Homo sapiens FCN3 in Comparative Toxicogenomics Database, through Pathway Commons
Gene-to-gene relations here were derived automatically, often by joining two papers through a shared chemical. They need not mean that one gene acts on the other.

FCN3 has its state changed by ABCG2 [PMID 23896426, 37660740]; CA1 [PMID 23720494, 23896426]; EGF [PMID 1502195, 23896426]; ESR1 [PMID 23896426, 31689473]; GCLC [PMID 23896426]; HSPA1B [PMID 16513158, 23896426]; IFNA1 [PMID 16005709, 23896426]; IFNA13 [PMID 16005709, 23896426]; IFNG [PMID 19306086, 23896426]; IL1A [PMID 1502195, 9278552, 23896426]; IL1B [PMID 1502195, 23896426]; IL6 [PMID 16513158, 20471814, 21333594, 23896426]; LEP [PMID 10965932, 23896426]; MCOLN1 [PMID 20864526, 23896426]; MIR182 [PMID 22045813, 23896426]; MIR183 [PMID 22045813, 23896426]; MIR96 [PMID 22045813, 23896426]; MT1A [PMID 22995156, 23896426]; MT2A [PMID 20303360, 21328412, 23896426]; NBDY [PMID 23720494, 23896426]; NGB [PMID 19154338, 23896426]; PPCDC [PMID 23720494, 23896426]; PSEN1 [PMID 21239495, 23896426]; SLC11A2 [PMID 12388109, 19306086, 22562489, 23896426, 28904291]; SLC30A1 [PMID 18615482, 23896426].
FCN3 has its state changed by SLC30A2 [PMID 17065149, 17126599, 17349999, 19494234, 19496757, 23896426]; SLC30A3 [PMID 17349999, 23896426]; SLC30A5 [PMID 17234632, 23896426]; SLC30A8 [PMID 16984975, 23896426]; SLC39A1 [PMID 11301334, 12888280, 14525987, 15322118, 17126599, 23896426 and 1 more]; SLC39A14 [PMID 23896426, 28904291]; SLC39A4 [PMID 12801924, 14709598, 15322118, 17126599, 17202136, 23896426]; SLC39A6 [PMID 12839489, 17126599, 18272141, 23896426]; SLC39A8 [PMID 18390834, 22345571, 23896426, 26102734, 34822840]; SLC47A1 [PMID 23896426, 27871888]; SLC47A2 [PMID 23896426, 27871888]; TNF [PMID 7532385, 16513158, 19306086, 22345571, 23896426]; TRPM7 [PMID 23896426, 30770447, 32080757]; TRPV5 [PMID 23896426, 23968883]; TRPV6 [PMID 21146870, 23896426, 23968883].
FCN3 is affected by (+)-catechin [PMID 24763279]; 2,2',4,4'-Tetrabromodiphenyl ether [PMID 31675489]; 2,4-dibromophenyl 2,4,6-tribromophenyl ether [PMID 31675489]; 3,3',5,5'-tetrabromobisphenol A [PMID 31675489]; Resveratrol [PMID 23557933]; Zinc deficiency; aflatoxin B1 [PMID 30157460]; atrazine [PMID 22378314]; benzo[a]pyrene [PMID 27901495]; bisphenol A [PMID 31601247, 31675489]; cadmium atom; clothianidin [PMID 31626844]; decabromodiphenyl ether [PMID 31675489]; valproic acid [PMID 25979313, 29154799].